MNXR108372: (S)-tetrahydrocolumbamine:oxigen oxidoreductase

Reaction: (S)-tetrahydrocolumbamine (MNXM1303) + H(+) (MNXM1) + 2 O2 (MNXM735438) = columbamine (MNXM1818) + 2 H2O2 (MNXM732620)
Mass and charge balanced.
EC numbers: 1.3.3.8 (tetrahydroberberine oxidase)

The same reaction in each source database:
- KEGG R03722 ((S)-tetrahydrocolumbamine:oxigen oxidoreductase): Isocorypalmine + 2 Oxygen <=> Columbamine + 2 Hydrogen peroxide
- MetaCyc RXN-8698: (S)-tetrahydrocolumbamine + 2 dioxygen + H+ => columbamine + 2 hydrogen peroxide
- ModelSEED rxn02642 ((S)-Tetrahydrocolumbamine:oxigen oxidoreductase; R03722): 2 O2 + H+ + Isocorypalmine = 2 H2O2 + Columbamine
- ModelSEED rxn25080 (RXN-8698.v; (S)-Tetrahydrocolumbamine:oxigen oxidoreductase): 2 O2 + H+ + Isocorypalmine = 2 H2O2 + Columbamine
